GJB2 (gap junction protein, beta 2, 26kDa)
Signalling relations curated in SPIKE. Organism: Homo sapiens.

- Upstream: GJB6 activates (+) GJB2 [Ortolano 2008, PMID 19047647]
- Downstream: GJB2 activates (+) GJB6 [Ortolano 2008, PMID 19047647]
- Interacts with: GJB1 (IP) [PMID 16189514]; CAV1 (IP) [PMID 16189514]; GJB3 (IP) [PMID 19050930]; FBXO2 (IP) [PMID 15109709, 17494702]